Pathway: oxylipin biosynthesis
Organism: Theobroma cacao (Cacao) (Cocoa)

Class: Lipid metabolism

Member: Probable jasmonic acid carboxyl methyltransferase 1, gene TCM_034089, UniProt A0A061FDP1, EC 2.1.1.141
  jasmonate + S-adenosyl-L-methionine = methyl (-)-jasmonate + S-adenosyl-L-homocysteine [RHEA:13349]
  Cofactors: Mg(2+)
  Location: Cytoplasm. Nucleus
  Evidence for the pathway: by similarity
Member: Probable jasmonic acid carboxyl methyltransferase 2, gene TCM_034091, UniProt A0A061FBW2, EC 2.1.1.141
  jasmonate + S-adenosyl-L-methionine = methyl (-)-jasmonate + S-adenosyl-L-homocysteine [RHEA:13349]
  Cofactors: Mg(2+)
  Location: Cytoplasm. Nucleus
  Function: Catalyzes the methylation of jasmonate into methyljasmonate, a plant volatile that acts as an important cellular regulator mediating diverse developmental processes and defense responses.
  Evidence for the pathway: by similarity
